Reaction: 4,4'-diapolycopen-4-al,donor:oxygen oxidoreductase (4,4'-diapolycopen-4-oate-forming)
KEGG reaction R11913

Equation:
4,4'-Diapolycopen-4-al + H2O + Acceptor <=> 4,4'-Diapolycopen-4-oate + Reduced acceptor

Compounds:
H2O (C00001, H2O)
Acceptor (C00028)
Reduced acceptor (C00030)
4,4'-Diapolycopen-4-al (C21766)
4,4'-Diapolycopen-4-oate (C21768)

Enzymes:
4,4'-diapolycopenoate synthase (EC 1.2.99.10)
